MNXR182130: 3-sulfopropanal dehydrogenase

Reaction: 3-sulfopropanoic acid + NADPH = NADP(+) + 3-oxopropane-1-sulfonate + H2O
Mass and charge balanced.

The same reaction in each source database:
- ModelSEED rxn37031 (3-sulfopropanal dehydrogenase; RXN-10823.c.metaexp.NADP_NADPH): H2O + NADP + 3-sulfopropaldehyde = NADPH + 2 H+ + 3-sulfopropanoate
